Redox biology of the intestine
Redox biology of the intestine. Magdalena L. Circu, et al. Free Radic Res. ;45(11-12):1245-1266. PMC3210416, F2

Intracellular GSH balance is maintained by de novo synthesis, regeneration from GSSG, and extracellular GSH uptake. In transport epithelial cells, such as enterocytes, γ-glutamyl transferase (γ-GT) and dipeptidase (DP) catalyzed the hydrolysis of extracellular GSH to its constituent amino acids, glutamate, cysteine and glycine. Additionally, intestinal epithelial cells can import intact GSH from the lumen via specific plasma membrane transporters. Cytosolic synthesis of GSH takes place in two ATP-dependent reactions catalyzed by glutamate-cysteine ligase (GCL) and glutathione synthase (GS). The intracellular GSH pool, present in millimolar concentrations, is involved in various GSH-dependent reactions. Compartmentation of GSH within the mitochondria, nucleus, or endoplasmic reticulum creates distinct and independently regulated subcellular redox pools. As part of the antioxidant defense system, GSH participates in conjugation reactions catalyzed by glutathione-S-transferases (GSTs), in the reduction of hydrogen peroxide (H2O2) and lipid hydroperoxides (LOOH) catalyzed by glutathione peroxidases (Gpxs), and the reduction of protein-disulfides (PrSSG) catalyzed by glutaredoxins (Grxs). The reduction of glutathione disulfide (GSSG) by glutathione reductase (GR) in the GSH redox cycle regenerates GSH. GSSG reduction occurs at the expense of NADPH, produced from the pentose phosphate pathway (PPP) from glucose oxidation.
